Organism: Escherichia coli K-12 MG1655
General function: Involved in cellular amino acid biosynthetic process
Specific function: Specific function unknown

Pathways:
Microbial metabolism in diverse environments (ec01120); Nitrogen metabolism (ec00910); Purine metabolism (ec00230)

Metabolites:
Adenosine triphosphate; ADP; Ammonia; Ammonium; Carbamic acid; Carbamoylphosphate; Carbon dioxide; Hydrogen ion; Water

Gene Ontology:
Function: carbamate kinase activity; catalytic activity; kinase activity; transferase activity; transferase activity, transferring phosphorus-containing groups
Process: arginine metabolic process; cellular amino acid and derivative metabolic process; cellular amino acid biosynthetic process; cellular amino acid metabolic process; cellular metabolic process; glutamine family amino acid metabolic process; metabolic process

References:
PMID 9278503, PMID 16738553

Protein: Carbamate kinase-like protein yahI (yahI, b0323, UniProt P77624)